Organism: Chloroflexus aurantiacus (strain ATCC 29364 / DSM 637 / Y-400-fl)

Sub-pathway: CTP from cytidine
Step 1 of 3: Uridine kinase, gene udk (Chy400_1844), UniProt B9LED5, EC 2.7.1.48
  uridine + ATP = UMP + ADP + H(+) [RHEA:16825]
  cytidine + ATP = CMP + ADP + H(+) [RHEA:24674]
  Location: Cytoplasm
  Evidence for the pathway: by sequence model

Pathway: CTP biosynthesis via salvage pathway (pyrimidine metabolism) in Chloroflexus aurantiacus (strain ATCC 29364 / DSM 637 / Y-400-fl).
